Clenbuterol (INN)
KEGG drug D07713
Also called: Contraspasmin (TN); Planipart [veterinary] (TN)

## Properties
* Formula: C12H18Cl2N2O
* Exact mass: 276.0796
* Mol weight: 277.19

## Efficacy
* Bronchodilator, Overactive bladder agent, beta2-Adrenergic receptor agonist

## Targets
* ADRB2

## Pathways of the targets
* Calcium signaling pathway (hsa04020)
* cAMP signaling pathway (hsa04024)
* Neuroactive ligand-receptor interaction (hsa04080)

## Class
* Cardiovascular agent
* DG01456  Adrenergic receptor agonist
* DG01455  beta-Adrenergic receptor agonist
* DG01452  beta2-Adrenergic receptor agonist

## Classification
* Anatomical Therapeutic Chemical (ATC) classification > R RESPIRATORY SYSTEM > R03 DRUGS FOR OBSTRUCTIVE AIRWAY DISEASES > R03A ADRENERGICS, INHALANTS > R03AC Selective beta-2-adrenoreceptor agonists > R03AC14 Clenbuterol
* Anatomical Therapeutic Chemical (ATC) classification > R RESPIRATORY SYSTEM > R03 DRUGS FOR OBSTRUCTIVE AIRWAY DISEASES > R03C ADRENERGICS FOR SYSTEMIC USE > R03CC Selective beta-2-adrenoreceptor agonists > R03CC13 Clenbuterol
* Drug groups > Cardiovascular agent > DG01456  Adrenergic receptor agonist > DG01455  beta-Adrenergic receptor agonist > DG01452  beta2-Adrenergic receptor agonist > DG01053  Clenbuterol
* Target-based classification of drugs > G Protein-coupled receptors > Rhodopsin family > Adrenaline > ADRB2

## Comment
* Phenethylamine derivative
* ATC code: R03AC14 R03CC13
* Chemical structure group: DG01053
* Product (DG01053): D01360<JP>

## Cross-references
* CAS: 37148-27-9
* PubChem: 51092009
* LigandBox: D07713
* NIKKAJI: J19.704A
